Mir291b (MGI:MGI:3718464)
Organism: Mus musculus
Type: Gene Ontology causal activity model

Annotated activities:
- Mir291b acts causally upstream of or within response to bacterium [PMID 24205035]
- Mir291b acts causally upstream of or within cellular response to leukemia inhibitory factor [PMID 20439489]